Candidate Homo sapiens genes, from OCR of the figure and alias matching: AA1, GAL, IDE

Caption: Simplified Galactomannan biosynthetic pathway in coffee seed
Paper: Evolutionary rate variation among genes involved in galactomannan biosynthesis in Coffea canephora . Collins Ogutu, et al. Ecol Evol. 2020 Mar;10(5):2559-2569. PMC7069334, F1
Pathway figure: Simplified Galactomannan biosynthetic pathway in coffee seed
